Curated chemical-gene interactions, Comparative Toxicogenomics Database
Organism: Rattus norvegicus

The compound results in increased secretion of protein:
- Calca (PMID 19075100)

The compound results in increased secretion of protein alternative form:
- Tac1 (PMID 19075100)

Interactions in context:
- Sodium Chloride, Dietary promotes the reaction [the compound results in increased secretion of CALCA protein] (PMID 19075100)
- Sodium Chloride, Dietary promotes the reaction [the compound results in increased secretion of TAC1 protein alternative form] (PMID 19075100)

Compound: phorbol-12,13-didecanoate (MeSH C008876)
